Pathway figure: Diagrammatic sketch illustrating the signalling pathway of the EGFR/PI3K/AKT/mTOR and coumarin targeting retrieved by Biorender
Paper: Development of certain benzylidene coumarin derivatives as anti-prostate cancer agents targeting EGFR and PI3Kβ kinases. Mohamed Elagawany, et al. J Enzyme Inhib Med Chem. 2024 Feb 13;39(1). PMC10866054, F3
Text mining of the figure suggests these Homo sapiens genes: KRT6A, PCSK1, BTG2, ACTR1B, CBX8, EGFR, PIK3CA, PIK3CB, PIK3CD, PIK3CG, PIK3R3, PIK3R4, PIK3R5, PIK3R6, PIK3R1, PIK3R2, AKT1, AKT2, AKT3, TP53, TP63, TP73, BAX

Caption: A diagrammatic sketch illustrating the signalling pathway of the EGFR/PI3K/AKT/mTOR and coumarin targeting retrieved by Biorender.com templates 29
